Organism: Homo sapiens

Regulation collected from pathway and interaction resources:
1. Binding partners, no direction known: TRDC [HINT, InnateDB; PMID 38657677, 24076636]

Intercellular roles and location: extracellular, plasma membrane, plasma membrane transmembrane, receptor, transmembrane

Target: TRGC1
Identifier: A2JGV3
Protein name: T-cell receptor gamma alternate reading frame protein